Regulon: LtbR regulon
Organism: Bifidobacterium dentium Bd1
Source: RegPrecise 3
Regulator type: Transcription factor
Regulation mode: repressor
Size: 3 genes in 2 operons
Method: comparative genomics reconstruction; positions are relative to the first gene's start codon
Biological process: Leucine biosynthesis
Regulator family: IclR
Regulator locus tag: BDP_0267
Regulog: LtbR - Bifidobacteriaceae

Regulated operons:
- leuC-leuD. Site: CATCTCACATATTGAAATG at -270 (score 6.1). Genes: leuC (BDP_0268): 3-isopropylmalate dehydratase large subunit (EC 4.2.1.33); leuD (BDP_0269): 3-isopropylmalate dehydratase small subunit (EC 4.2.1.33).
- ltbR. Site: CATTTCAATATGTGAGATG at -33 (score 6.1). Genes: ltbR (BDP_0267): Leucine biosynthesis transcriptional regulator LtbR, IclR family.
